SNCA-TUBB3 complex
Homo sapiens, CORUM

Synonyms: beta-III Tubulin-beta-synuclein complex
Cell line: Neurons
Purification: fluorescence technology; pull down
Reference: PMID 25028513

Subunits (2):
- SNCA (synuclein alpha): Alpha-synuclein
- TUBB3 (tubulin beta 3 class III): Tubulin beta-3 chain
